Vitamin B12 metabolism in Homo sapiens
Subsystem of Recon3D, a genome-scale metabolic model of Homo sapiens, version 3.01. It holds 3 reactions and 1 gene.

- Proton + Nicotinamide Adenine Dinucleotide - Reduced + 2 Aquacob(III)Alamin → 2 Water + Nicotinamide Adenine Dinucleotide + 2 Cob(Ii)Alamin in the cytosol. NADH:Cob (III)Alamine Oxidoreductase (EC 1.16.1.3), no gene assigned. PMID 14633777.
- S-Adenosyl-L-Methionine + Cob(Ii)Alamin → 4 Proton + S-Adenosyl-L-Homocysteine + Methylcobalamin in the cytosol. Methionine Synthase (EC 2.1.1.13), no gene assigned. PMID 10377254.
- Proton + Adenosine Triphosphate + Cob(I)Alamin ⇌ Adenosylcobalamin + Triphosphate in the mitochondrion. Cob(I)Alamin Adenosyltransferase, Mitochondrial (EC 2.5.1.17), encoded by MMAA. PMID 12438653, 14633777, 6313022. JLR (EC 2.5.1.17) IT